Organism: Mus musculus

Receptors in cell-cell communication lists:
- Plxna1 (Plexin-A1): listed by CellChatDB v2, LIANA mouse consensus; SEMA5 signalling; cell-cell contact; PMID 27533782
- Plxna3 (Plexin-A3): listed by CellChatDB v2, LIANA mouse consensus; SEMA5 signalling; cell-cell contact; PMID 27533782

Ligand: Sema5b
Protein name: Semaphorin-5B